Terpenoid backbone biosynthesis in Cereibacter sphaeroides
Subsystem of Imam2013 - Metabolic network in Rhodobacter sphaeroides (iRsp1140) (BioModels MODEL1304240000), a genome-scale metabolic model of Cereibacter sphaeroides. It holds 11 reactions and 10 genes.

- Pyruvate + D-Glyceraldehyde3-phosphate + H -> 1-Deoxy-D-xylulose5-phosphate + CO2 in the cytosol. 1-deoxy-D-xylulose-5-phosphate synthase, encoded by RSP_0254 or RSP_1134.
- 2-C-Methyl-D-erythritol4-phosphate + NADP <-> 1-Deoxy-D-xylulose5-phosphate + NADPH + H in the cytosol. 1-deoxy-D-xylulose 5-phosphate reductoisomerase, encoded by RSP_2709.
- 2-C-Methyl-D-erythritol4-phosphate + CTP + H <-> 4-(Cytidine5'-diphospho)-2-C-methyl-D-erythritol + Diphosphate in the cytosol. 4-diphosphocytidyl-2C-methyl-D-erythritol synthase, encoded by RSP_2835.
- 4-(Cytidine5'-diphospho)-2-C-methyl-D-erythritol + ATP <-> 2-Phospho-4-(cytidine5'-diphospho)-2-C-methyl-D-erythritol + ADP in the cytosol. 4-diphosphocytidyl-2-C-methyl-D-erythritol kinase, encoded by RSP_1779.
- 2-Phospho-4-(cytidine5'-diphospho)-2-C-methyl-D-erythritol <-> 2-C-Methyl-D-erythritol2,4-cyclodiphosphate + CMP + H in the cytosol. 2-C-methyl-D-erythritol 2,4-cyclodiphosphate synthase, encoded by RSP_6071.
- 2-C-Methyl-D-erythritol2,4-cyclodiphosphate + Reducedferredoxin + H <-> 1-Hydroxy-2-methyl-2-butenyl4-diphosphate + H2O + Oxidizedferredoxin in the cytosol. 4-hydroxy-3-methylbut-2-en-1-yl diphosphate synthase, encoded by RSP_2982.
- 1-Hydroxy-2-methyl-2-butenyl4-diphosphate + NADPH + H -> Isopentenyldiphosphate + NADP + H2O in the cytosol. 4-hydroxy-3-methylbut-2-enyl diphosphate reductase, encoded by RSP_1666.
- trans,trans-Farnesyldiphosphate + 5 Isopentenyldiphosphate -> all-trans-Octaprenyldiphosphate + 5 Diphosphate in the cytosol. geranylgeranyl pyrophosphate synthase/polyprenyl synthetase, encoded by RSP_0750.
- trans,trans-Farnesyldiphosphate + Isopentenyldiphosphate + H -> trans,trans,cis-Geranylgeranyldiphosphate + Diphosphate in the cytosol. undecaprenyl pyrophosphate synthetase, encoded by RSP_2707.
- trans,trans,cis-Geranylgeranyldiphosphate + 7 Isopentenyldiphosphate -> di-trans,poly-cis-Undecaprenyldiphosphate + 7 Diphosphate + H in the cytosol. undecaprenyl pyrophosphate synthetase, encoded by RSP_2707.
- 1-Hydroxy-2-methyl-2-butenyl4-diphosphate + NADPH + H <-> Dimethylallyldiphosphate + NADP + H2O in the cytosol. 4-hydroxy-3-methylbut-2-enyl diphosphate reductase, encoded by RSP_1666.